Relations of Homo sapiens HNRNPRP1 in Comparative Toxicogenomics Database, through Pathway Commons

HNRNPRP1 is affected by methylparaben [PMID 31745603].